9-N-hydroxy-L-tryptophan (cpd32620) in ModelSEED biochemistry

formula C11H12N2O3, charge 0, mass 220.227; SMILES [NH3+][C@@H](Cc1cn(O)c2ccccc12)C(=O)[O-]; InChIKey XQIRHEWBKIRPOB-VIFPVBQESA-N

MetaCyc CPD-18080

Formed in:
- NADPH + O2 + L-Tryptophan + H+ => H2O + NADP + 9-N-hydroxy-L-tryptophan (rxn42002)
Consumed in:
- S-Adenosyl-L-methionine + 9-N-hydroxy-L-tryptophan <=> S-Adenosyl-homocysteine + H+ + 9-N-methoxy-tryptophan (rxn47986)